1-Lyso-phospholipids (cpd36723) in ModelSEED biochemistry

formula C4H6O7PR2, charge -1; SMILES *OP(=O)([O-])OC[C@@H](CO)OC(*)=O

Synonyms: a 1-lysophospholipid; a 2-acyl-sn-glycero-3-phospholipid

MetaCyc 1-Lyso-phospholipids; ChEBI 140660

Formed in:
- Diacylglycerol-Prolipoproteins + Phosphoglycerides <=> H+ + 1-Lyso-phospholipids + a-mature-triacylated-lipoprotein (rxn47280)
- a glycerophospholipid + N-terminal S-1,2-diacyl-sn-glyceryl-L-cysteinyl-[lipoprotein] <=> H+ + 1-Lyso-phospholipids + N-acyl-S-1,2-diacyl-sn-glyceryl-L-cysteinyl-[lipoprotein] (rxn52580)
- H2O + a glycerophospholipid <=> Carboxylic acid + 1-Lyso-phospholipids (rxn56312)